exc-2 (WB:WBGene00001363)
Organism: Caenorhabditis elegans
Type: Gene Ontology causal activity model

Annotated activities:
- ifc-2 acts causally upstream of or within epithelial cell development [mutant phenotype: PMID 10491271]
- ifc-2 acts causally upstream of or within regulation of tube size [mutant phenotype: PMID 10491271]